Enzyme: HRAS
Organism: Homo sapiens
Modification: phosphorylation
Protein name: GTPase HRas

Substrates and sites (the sources may list a subunit or partner of the modifying enzyme):
GATA2: Ser192 [SIGNOR; PMID 25056917]
JUN: Ser63 [SIGNOR; PMID 12169099, 1749429]; Ser73 [SIGNOR; PMID 12169099, 1749429]